Pathway figure: Overview of analytical meta-analysis approach to understand the molecular mechanism of ZIKV Infection
Paper: Determination of system level alterations in host transcriptome due to Zika virus (ZIKV) Infection in retinal pigment epithelium. Pawan Kumar Singh, et al. Sci Rep. 2018;8:11209. PMC6060127, F1

Caption: Overview of analytical meta-analysis approach to understand the molecular mechanism of ZIKV Infection. The comparative analysis of transcriptome alterations due to ZIKV infection in different cell types were performed to identify a meta-signature of ZIKV infection (left top). Furthermore, to identify the core set of genes unique to ZIKV infection, we also performed a comparative analysis of the ZIKV transcriptome with transcriptomes of DENV, WNV, and JEV (right middle). The genes only in the ZIKV extended set and not the other transcriptome comprise the ZIKV-core signature (middle right). Both the ZIKV extended and core-signature genes were evaluated by regulatory pathway and gene ontology analysis (bottom).
